# CVN45502
Type: synthetic organic

Targets:
- OX1 receptor [HCRTR1] (antagonist, selective; pKi 7.9; human; 1600-fold selective pro-OX1; PMID 36411386)
- OX2 receptor [HCRTR2] (antagonist; pKi 4.7; human; PMID 36411386)